epibatidine
Gallus gallus, Comparative Toxicogenomics Database, MeSH C082748

Interactions in context:
- epibatidine binds to and results in increased activity of [CHRNA2 protein binds to CHRNA5 protein binds to CHRNB2 protein] (PMID 10908297)
- epibatidine binds to and results in increased activity of [CHRNA4 protein binds to CHRNB2 protein] (PMID 10908297)
- Tretinoin inhibits the reaction [epibatidine binds to [CHRNA4 protein binds to CHRNB2 protein]] (PMID 17203487)
